Text mining of the figure suggests these Homo sapiens genes: HLA-DMB, CD40LG, HLA-G, BTNL9, TNFRSF4, CD47, TNFRSF18
Text mining of the figure suggests these Mus musculus genes: Cd40lg, Btnl9, Tnfrsf4, Cd47, Tnfrsf18

Caption: The functional enrichment analyses and the correlation of 9 CRRICRGs. A The emapplot from BP enriched pathway; B The emapplot from CC enriched pathway; C The emapplot from MF enriched pathway; D KEGG analysis; E The correlation of gene expression; F The PPI network of the prognostic 9 CRRICRGs
Paper: A novel chromatin regulator-related immune checkpoint related gene prognostic signature and potential candidate drugs for endometrial cancer patients. Zesi Liu, et al. Hereditas. 2022;159:40. PMC9578220, F6
Pathway figure: Novel chromatin regulator-related immune checkpoint related gene prognostic signature and potential candidate drugs for endometrial cancer patients
